KDM5B
Organism: Homo sapiens
Identifier: Q9UGL1
Protein name: Lysine-specific demethylase 5B

Regulation collected from pathway and interaction resources:
- PARP1 (Poly [ADP-ribose] polymerase 1) inhibits (majority of sources) or activates KDM5B [SIGNOR, SPIKE; PMID 33859667, 20832725]
- AEBP2+EED+EZH2+RBBP4+SUZ12 complex inhibits KDM5B [SIGNOR; PMID 35217626]
- CDK1 (Cyclin-dependent kinase 1) inhibits KDM5B [PhosphoSite, REACH, SIGNOR, Sparser, iPTMnet; PMID 31776402]
- HEXIM1 (Protein HEXIM1) activates KDM5B [SIGNOR; PMID 31776402]
- RNF4 (E3 ubiquitin-protein ligase RNF4) inhibits KDM5B [SIGNOR; PMID 33859667]
- HIF1A (Hypoxia-inducible factor 1-alpha) induces transcription of KDM5B [ARACNe-GTEx, HTRIdb, PAZAR, SIGNOR, DoRothEA confidence D; PMID 32938217, 19828020]
- AR (Androgen receptor) regulates transcription of KDM5B [HTRIdb; PMID 20610535]
- EPAS1 (Endothelial PAS domain-containing protein 1) induces transcription of KDM5B [SIGNOR; PMID 32938217]
- FOXP3 (Forkhead box protein P3) regulates transcription of KDM5B [HTRIdb; PMID 20554955]
- MYCN (N-myc proto-oncogene protein) represses transcription of KDM5B [ExTRI, NTNU.Curated; PMID 24481781]
- hsa-miR-424-5p targets the mRNA of KDM5B [miRTarBase; PMID 28082020]
- NEAT1 acts on KDM5B [lncrnadb; PMID 21874018]
- Rian acts on KDM5B [lncrnadb; PMID 21874018]
- SNHG3 acts on KDM5B [lncrnadb; PMID 21874018]
- Phosphorylation at Ser1328 by CDK1 [PhosphoSite]
- Phosphorylation at Ser1456 by CDK1 [PhosphoSite, REACH, SIGNOR, Sparser; PMID 31776402]
- Binding partners, no direction known: MYC [SPIKE; PMID 17311883]; RB1 [BioGRID, HPRD; PMID 15803180, 21980403]

Intercellular roles and location: intracellular, receptor